Pseudolaratriene
KEGG compound C21706
Also called: (1RS,3aSR,8aRS)-3a,6-Dimethyl-1-(6-methylhepta-2,5-dien-2-yl)-1,2,3,3a,4,7,8,8a-octahydrohydroazulene

[Reactions]
* Geranylgeranyl diphosphate <=> Pseudolaratriene + Diphosphate (R11845, EC 4.2.3.180)
